Caption: a The GED cycle, the simplest carbon fixation pathway that can be generated from E. coli endogenous enzymes. The pathway is based on the reductive carboxylation of ribulose 5-phosphate (Ru5P) to 6-phosphogluconate (6PG) by Gnd, followed by the activity of the Entner–Doudoroff pathway (enzymes Edd and Eda) to produce pyruvate and glyceraldehyde-3-phosphate (GAP). Pyruvate is converted to GAP via gluconeogenesis and the intermediates phosphoenolpyruvate (PEP) and 3-phosphoglycerate (3PG). To close the cycle, GAP is recycled to Ru5P via the pentose phosphate pathway. The GED cycle mirrors the ribulose bisphosphate cycle (i.e., Calvin–Benson cycle), which is shown in gray. b, c Two other general archetypes of carbon fixation pathways that were computationally uncovered. Both are based on integrated cycles, which together reduce CO2 to formate and then assimilate formate into pyruvate. AcCoA corresponds to acetyl-CoA and PrCoA corresponds to propionyl-CoA. CH2-THF corresponds to methylene-THF. d A phylogenetic tree of bacteria, showing the three phyla that harbor all key enzymes of the GED cycle (shown in color). Numbers in parentheses correspond to the number of species in which the key pathway enzymes were found.
Paper: Awakening a latent carbon fixation cycle in Escherichia coli. Ari Satanowski, et al. Nat Commun. 2020;11:5812. PMC7669889, F1
Pathway figure: Awakening a latent carbon fixation cycle in Escherichia coli
